C1b-C4a:N1b+*-*+O4a:C1c-C1c
KEGG reaction class RC00808 (atom-type changes at the reaction centre, the different atoms and the matched atoms)

Substrate-product pairs:
- L-Adrenaline / 3,4-Dihydroxymandelaldehyde
- 3-Methoxy-4-hydroxyphenylglycolaldehyde / L-Metanephrine

Reactions:
- L-Adrenaline + H2O + Oxygen <=> 3,4-Dihydroxymandelaldehyde + Methylamine + Hydrogen peroxide (R02919)
- L-Metanephrine + H2O + Oxygen <=> 3-Methoxy-4-hydroxyphenylglycolaldehyde + Hydrogen peroxide + Methylamine (R04894)

Pathways:
- Tyrosine metabolism (rn00350)
- Metabolic pathways (rn01100)

Orthologs:
- monoamine oxidase [EC:1.4.3.4] (K00274)
